Published model iJS747: Flavonoid, isoflavonoid, and polyphenol metabolism
Organism: Geobacter sulfurreducens PCA
1 reaction and 4 genes.
The model file names no subsystems; reactions are grouped by the subsystem or pathway that their identifiers have in BiGG, VMH, KEGG or MetaCyc, so a group may be only a fragment of its pathway.

1. 2-oxoglutarate synthase (OOR)
   akg + coa + fdxo-4:2 → co2 + fdxr-4:2 + h + succoa  (cytoplasm)
   Genes: GSU1470 and GSU1469 and GSU1467 and GSU1468

Genes: GSU1470, GSU1469, GSU1467, GSU1468